Ortholog: interleukin 1 alpha
KEGG ortholog K04383
Symbol: IL1A

[Pathways]
- MAPK signaling pathway (map04010)
- Cytokine-cytokine receptor interaction (map04060)
- Necroptosis (map04217)
- Cellular senescence (map04218)
- Osteoclast differentiation (map04380)
- Hematopoietic cell lineage (map04640)
- Non-alcoholic fatty liver disease (map04932)
- AGE-RAGE signaling pathway in diabetic complications (map04933)
- Type I diabetes mellitus (map04940)
- Alzheimer disease (map05010)
- Prion disease (map05020)
- Pathways of neurodegeneration - multiple diseases (map05022)
- Pertussis (map05133)
- Leishmaniasis (map05140)
- Tuberculosis (map05152)
- Measles (map05162)
- Influenza A (map05164)
- Inflammatory bowel disease (map05321)
- Rheumatoid arthritis (map05323)
- Graft-versus-host disease (map05332)
- Fluid shear stress and atherosclerosis (map05418)

[Diseases]
- Graft-versus-host disease (H00084)

[Functional classification]
- KEGG Orthology (KO) > Brite Hierarchies > Protein families: signaling and cellular processes > Cytokines and neuropeptides
- Cytokines and neuropeptides > Cytokines > Interleukins

[Genes in model organisms]
- Homo sapiens (human): IL1A
- Mus musculus (house mouse): Il1a
- Rattus norvegicus (rat): Il1a

[Cross-references]
- GO: 0005149

[References]
- Furutani Y et al. Complete nucleotide sequence of the gene for human interleukin 1 alpha. Nucleic Acids Res 14:3167-79 (1986) PMID:3486405
